GPATCH4 (Homo sapiens): relations recorded in Comparative Toxicogenomics Database
Pathway Commons computed the links between genes from records about chemicals. Many just mean that two genes share a chemical or a treatment in the cited papers.

GPATCH4 has its expression controlled by NOG [PMID 27188386].
GPATCH4 has its state changed by OGA.
GPATCH4 is affected by (-)-epigallocatechin 3-gallate [PMID 22079256]; 17beta-estradiol [PMID 22574217, 23019147, 31614463]; FR900359 [PMID 37730182]; N(alpha)-methyl-L-tryptophan [PMID 31054353]; Resveratrol [PMID 23557933]; T-2 toxin [PMID 31863870]; acrylamide [PMID 32763439]; all-trans-retinoic acid [PMID 21934132, 33167477]; arsenite(3-) [PMID 23974009]; atrazine [PMID 22378314]; benzo[a]pyrene [PMID 27901495]; bisphenol A [PMID 29275510, 32145629, 33221593]; copper(II) sulfate [PMID 19549813]; coumarin [PMID 35688186]; coumestrol [PMID 19167446]; cylindrospermopsin [PMID 24921660]; diethylstilbestrol [PMID 36621641]; dioxygen [PMID 26516004]; dorsomorphin [PMID 27188386]; enzyme inhibitor [PMID 23301498]; hydrogen peroxide [PMID 20044591]; irinotecan [PMID 18927307]; nickel atom [PMID 24768652, 25583101]; paracetamol [PMID 21420995]; potassium chromate [PMID 22079256].
GPATCH4 is affected by potassium dichromate [PMID 23718831]; ribonucleotide; silicon dioxide [PMID 25895662]; trichostatin A [PMID 24935251, 26272509, 27188386]; urethane [PMID 28818685]; valproic acid [PMID 19101580, 23179753, 25979313, 26272509, 27188386, 29154799].